MNXR149543: CDPethanolamine:1-alkyl-2-acylglycerol ethanolaminephosphotransferase

Reaction: CMP (MNXM1103302) + H(+) (MNXM1) + a 1-O-alkyl-2-acyl-sn-glycero-3-phosphoethanolamine (MNXM730993) = CDP-ethanolamine (MNXM1103456) + 1-O-alkyl-2-acyl-sn-glycerol (MNXM741340)
Mass and charge balanced.
Compounds:
- CMP (MNXM1103302; chebi:60377), C9H12N3O8P, charge -2, SMILES NC1=NC(=O)N([C@@H]2O[C@H](COP(=O)([O-])[O-])[C@@H](O)[C@H]2O)C=C1
- H(+) (MNXM1; mnx:PROTON), H, charge 1, SMILES [H+]
- a 1-O-alkyl-2-acyl-sn-glycero-3-phosphoethanolamine (MNXM730993; chebi:60520), C6H12NO7P*2, charge 0, SMILES [*]OC[C@H](COP(=O)([O-])OCC[NH3+])OC([*])=O
- CDP-ethanolamine (MNXM1103456; chebi:57876), C11H19N4O11P2, charge -1, SMILES NC1=NC(=O)N([C@@H]2O[C@H](COP(=O)([O-])OP(=O)([O-])OCC[NH3+])[C@@H](O)[C@H]2O)C=C1
- 1-O-alkyl-2-acyl-sn-glycerol (MNXM741340; chebi:52595), C4H6O4*2, charge 0, SMILES [*]OC[C@H](CO)OC([*])=O
EC numbers: 2.7.8.1 (ethanolaminephosphotransferase)

The same reaction in each source database:
- KEGG R06364 (CDPethanolamine:1-alkyl-2-acylglycerol ethanolaminephosphotransferase): CDP-ethanolamine + 1-Alkyl-2-acylglycerol <=> CMP + 1-Alkyl-2-acylglycerophosphoethanolamine
- Rhea 36187: 1-O-alkyl-2-acyl-sn-glycerol + CDP-ethanolamine = a 1-O-alkyl-2-acyl-sn-glycero-3-phosphoethanolamine + CMP + H(+)
